Automatic matches of the figure's words to Homo sapiens gene names (unchecked): CUTC, TES, MB, ME1, PPY, PDC

Caption: (A) The biosynthetic pathway for litseaverticillol A proposed by Fong; (B) The total synthesis of litseaverticillols A–G, I and J by Vassilikogiannakis’s group; (C) The total snythesis of litseaverticillols A and B by Kuwahara’s group; (D) Synthetic studies towards litseaverticillols C and K by Mohapatra’s group
Paper: The isolation, bioactivity, and synthesis of natural products from Litsea verticillate with anti-HIV activities. Jia-Lei Yan, et al. Front Pharmacol. 2024;15(NA). PMC11663674, F1
Pathway figure: Isolation, bioactivity, and synthesis of natural products from Litsea verticillate with anti-HIV activities
